Palatinose (cpd01200) in ModelSEED biochemistry

formula C12H22O11, charge 0, mass 342.0; SMILES OC[C@H]1O[C@H](OC[C@H]2OC(O)(CO)[C@@H](O)[C@@H]2O)[C@H](O)[C@@H](O)[C@@H]1O; InChIKey PVXPPJIGRGXGCY-TZLCEDOOSA-N

Synonyms: 6-O-alpha-D-Glucopyranosyl-D-fructofuranose; 6-O-alpha-D-glucopyranosyl-D-fructofuranose; 6-O-alpha-D-glucopyranosyl-D-fructose; Isomaltulose; alpha-D-glucopyranose-(1->6)-beta-D-fructofuranose; beta-palatinose; isomaltulose

KEGG C01742, G01241, G02169; MetaCyc CPD-20122, CPD-230; ChEBI 18394; BiGG pala

Formed in:
- Sucrose <=> Palatinose (rxn00582, EC 5.4.99.11)
- H+ [outside] + Palatinose [outside] <=> H+ [inside] + Palatinose [inside] (rxn05629)
Consumed in:
- H2O + Palatinose <=> D-Fructose + alpha-D-Glucose (rxn56604)
- Palatinose + Acceptor <=> Donor-H2 + 3'-ketopalatinose (rxn58699)